# pigf, phosphatidylinositol glycan anchor biosynthesis, class F (Danio rerio)

Lipid-related gene in the LIPID MAPS Proteome Database (LMP011722). Gene ID 402942. UniProt Q6P0J9.

Synonyms: zgc:77184
GO process: GPI anchor biosynthetic process (IEA)
GO component: endoplasmic reticulum membrane (IEA); integral component of membrane (IEA)
Domains: GPI biosynthesis protein Pig-F